Reaction: galactosylglycerol galactohydrolase
KEGG reaction R01104

[Equation]
3-beta-D-Galactosyl-sn-glycerol + H2O <=> D-Galactose + Glycerol

[Compounds]
* H2O (C00001, H2O)
* Glycerol (C00116, C3H8O3)
* D-Galactose (C00124, C6H12O6)
* 3-beta-D-Galactosyl-sn-glycerol (C05401, C9H18O8)

[Substrate-product pairs]
* Glycerol / 3-beta-D-Galactosyl-sn-glycerol (RC00059)
* D-Galactose / 3-beta-D-Galactosyl-sn-glycerol (RC00451)

[Pathways]
* Galactose metabolism (map00052)

[Enzymes]
* alpha-galactosidase (EC 3.2.1.22)

[Orthologs]
* alpha-galactosidase (GLA, K01189): human GLA
* alpha-galactosidase (melA, K07406): E. coli melA
* alpha-galactosidase (galA, rafA, K07407): Arabidopsis AT3G56310, AGAL2, AGAL1
